Pathway figure: Elabela Attenuates the TGFB1-Induced Epithelial-Mesenchymal Transition of Peritoneal Mesothelial Cells in Patients Receiving Peritoneal Dialysis
Paper: Elabela Attenuates the TGF-β1-Induced Epithelial-Mesenchymal Transition of Peritoneal Mesothelial Cells in Patients Receiving Peritoneal Dialysis. Shunyun Xie, et al. Front Pharmacol. 2022;13:890881. PMC9253381, F5
Candidate Homo sapiens genes, from OCR of the figure and alias matching: SMAD2, SMAD3, SMAD4

Caption: Signaling pathway diagram of ELA inhibiting EMT in HMrSv5.
